Talin mechanosensitivity is modulated by a direct interaction with cyclin-dependent kinase-1.
Source: Biofactoid, through Pathway Commons. Organism: Homo sapiens.
These relations were computed from reaction records, so a cited paper may support only one of the underlying steps.

Relations between its molecules:
CDK1 interacts with TLN1.

Genes (2): CDK1, TLN1